Reaction: UDP (MNXM1102128) + CPD-8540 (MNXM507065) = UDP-alpha-D-glucose (MNXM1364019) + General-Protein-Substrates (MNXM733325)
Not balanced or not checked.
Compounds:
- UDP (MNXM1102128; chebi:58223), C9H11N2O12P2, charge -3, SMILES O=C1C=CN([C@@H]2O[C@H](COP(=O)([O-])OP(=O)([O-])[O-])[C@@H](O)[C@H]2O)C(=O)N1
- CPD-8540 (MNXM507065; seedM:cpd25341), C6H11O6*, charge 0, SMILES [*]O[C@H]1O[C@H](CO)[C@@H](O)[C@H](O)[C@H]1O
- UDP-alpha-D-glucose (MNXM1364019; chebi:58885), C15H22N2O17P2, charge -2, SMILES O=C1C=CN([C@@H]2O[C@H](COP(=O)([O-])OP(=O)([O-])O[C@H]3O[C@H](CO)[C@@H](O)[C@H](O)[C@H]3O)[C@@H](O)[C@H]2O)C(=O)N1
- General-Protein-Substrates (MNXM733325; seedM:cpd27149), C4H5N2O3*4, charge 1, SMILES [*][NH2+][C@@H]([*])C(=O)N[C@@H]([*])C(=O)O[*]

The same reaction in each source database:
- ModelSEED: General-Protein-Substrates + UDP-GLUCOSE = UDP + CPD-8540

Names: alpha-1,4-glucan-protein synthase (UDP-forming); 2.4.1.112-RXN.m
EC numbers: 2.4.1.112 (Transferred entry: 2.4.1.186)
Source identifiers: ModelSEED rxn27512
MetaNetX MNXR178075
